TAMALIN (Homo sapiens): relations recorded in Comparative Toxicogenomics Database

TAMALIN is affected by Arsenic [PMID 27838757]; Arsenic Trioxide [PMID 19128835]; Copper [PMID 24690739]; FR900359 [PMID 37730182]; N(alpha)-methyl-L-tryptophan [PMID 31054353]; S-(1,2-dichlorovinyl)-L-cysteine [PMID 35811015]; all-trans-retinoic acid [PMID 33167477]; aristolochic acid A [PMID 33212167]; benzo[a]pyrene [PMID 27901495]; copper(II) sulfate [PMID 19549813]; disulfiram [PMID 24690739]; lipopolysaccharide [PMID 35811015]; nickel atom [PMID 23195993]; niclosamide [PMID 36318118]; sunitinib [PMID 31533062]; testosterone [PMID 33359661]; titanium dioxide [PMID 34973136]; triclosan [PMID 30510588]; urethane [PMID 28818685]; valproic acid [PMID 29154799].